PRKCQ, protein kinase C, theta (Homo sapiens)

Lipid-related gene in the LIPID MAPS Proteome Database (LMP001480). Gene ID 5588. UniProt Q04759.

Synonyms: PRKCT; nPKC-theta
Map Location: 10p15
EC Number: 2.7.11.13
Summary: Protein kinase C (PKC) is a family of serine- and threonine-specific protein kinases that can be activated by calcium and the second messenger diacylglycerol. PKC family members phosphorylate a wide variety of protein targets and are known to be involved in diverse cellular signaling pathways. PKC family members also serve as major receptors for phorbol esters, a class of tumor promoters. Each member of the PKC family has a specific expression profile and is believed to play a distinct role. The protein encoded by this gene is one of the PKC family members. It is a calcium-independent and phospholipid-dependent protein kinase. This kinase is important for T-cell activation. It is required for the activation of the transcription factors NF-kappaB and AP-1, and may link the T cell receptor (TCR) signaling complex to the activation of the transcription factors. [provided by RefSeq, Jul 2008]
Catalytic Activity: ATP + a protein = ADP + a phosphoprotein.
Cofactor: Name=Mg(2+); Xref=ChEBI
Enzyme Regulation: Novel PKCs (PRKCD, PRKCE, PRKCH and PRKCQ) are calcium-insensitive, but activated by diacylglycerol (DAG) and phosphatidylserine. Three specific sites; Thr-538 (activation loop of the kinase domain), Ser-676 (turn motif) and Ser-695 (hydrophobic region), need to be phosphorylated for its full activation.
Function: Calcium-independent, phospholipid- and diacylglycerol (DAG)-dependent serine/threonine-protein kinase that mediates non- redundant functions in T-cell receptor (TCR) signaling, including T-cells activation, proliferation, differentiation and survival, by mediating activation of multiple transcription factors such as NF-kappa-B, JUN, NFATC1 and NFATC2. In TCR-CD3/CD28-co-stimulated T-cells, is required for the activation of NF-kappa-B and JUN, which in turn are essential for IL2 production, and participates to the calcium-dependent NFATC1 and NFATC2 transactivation. Mediates the activation of the canonical NF-kappa-B pathway (NFKB1) by direct phosphorylation of CARD11 on several serine residues, inducing CARD11 association with lipid rafts and recruitment of the BCL10-MALT1 complex, which then activates IKK complex, resulting in nuclear translocation and activation of NFKB1. May also play an indirect role in activation of the non- canonical NF-kappa-B (NFKB2) pathway. In the signaling pathway leading to JUN activation, acts by phosphorylating the mediator STK39/SPAK and may not act through MAP kinases signaling. Plays a critical role in TCR/CD28-induced NFATC1 and NFATC2 transactivation by participating in the regulation of reduced inositol 1,4,5-trisphosphate generation and intracellular calcium mobilization. After costimulation of T-cells through CD28 can phosphorylate CBLB and is required for the ubiquitination and subsequent degradation of CBLB, which is a prerequisite for the activation of TCR. During T-cells differentiation, plays an important role in the development of T-helper 2 (Th2) cells following immune and inflammatory responses, and, in the development of inflammatory autoimmune diseases, is necessary for the activation of IL17-producing Th17 cells. May play a minor role in Th1 response. Upon TCR stimulation, mediates T-cell protective survival signal by phosphorylating BAD, thus protecting T-cells from BAD-induced apoptosis, and by up-regulating BCL-X(L)/BCL2L1 levels through NF-kappa-B and JUN pathways. In platelets, regulates signal transduction downstream of the ITGA2B, CD36/GP4, F2R/PAR1 and F2RL3/PAR4 receptors, playing a positive role in 'outside-in' signaling and granule secretion signal transduction. May relay signals from the activated ITGA2B receptor by regulating the uncoupling of WASP and WIPF1, thereby permitting the regulation of actin filament nucleation and branching activity of the Arp2/3 complex. May mediate inhibitory effects of free fatty acids on insulin signaling by phosphorylating IRS1, which in turn blocks IRS1 tyrosine phosphorylation and downstream activation of the PI3K/AKT pathway. Phosphorylates MSN (moesin) in the presence of phosphatidylglycerol or phosphatidylinositol. Phosphorylates PDPK1 at 'Ser-504' and 'Ser-532' and negatively regulates its ability to phosphorylate PKB/AKT1. {ECO
Ptm: Autophosphorylation at Thr-219 is required for targeting to the TCR and cellular function of PRKCQ upon antigen receptor ligation. Following TCR stimulation, phosphorylated at Tyr-90 and Ser-685. {ECO
Similarity: Belongs to the protein kinase superfamily. AGC Ser/Thr protein kinase family. PKC subfamily.
Similarity: Contains 1 AGC-kinase C-terminal domain.
Similarity: Contains 1 C2 domain.
Similarity: Contains 1 protein kinase domain.
Similarity: Contains 2 phorbol-ester/DAG-type zinc fingers.
Subcellular Location: Cytoplasm. Cell membrane; Peripheral membrane protein. Note=In resting T-cells, mostly localized in cytoplasm. In response to TCR stimulation, associates with lipid rafts and then localizes in the immunological synapse.
Subunit: Interacts with GLRX3 (via N-terminus). Interacts with ECT2. Part of a lipid raft complex composed at least of BCL10, CARD11, MALT1 and IKBKB. {ECO
Tissue Specificity: Expressed in skeletal muscle, T-cells, megakaryoblastic cells and platelets.
KEGG pathways: Inflammatory mediator regulation of TRP channels; Measles; NF-kappa B signaling pathway
GO function: ATP binding (IEA); metal ion binding (IEA); protein kinase C activity (IEA); protein serine/threonine kinase activity (NAS); ubiquitin-protein transferase activity (TAS)
GO process: apoptotic process (TAS); axon guidance (TAS); blood coagulation (TAS); cellular component disassembly involved in execution phase of apoptosis (TAS); Fc-epsilon receptor signaling pathway (TAS); inflammatory response (IEA); innate immune response (TAS); intracellular signal transduction (NAS); membrane protein ectodomain proteolysis (ISS); negative regulation of insulin receptor signaling pathway (IMP); negative regulation of T cell apoptotic process (IMP); phototransduction, visible light (TAS); platelet activation (TAS); positive regulation of interleukin-17 production (ISS); positive regulation of interleukin-2 biosynthetic process (IEA); positive regulation of interleukin-4 production (ISS); positive regulation of NF-kappaB transcription factor activity (IDA); positive regulation of T cell activation (ISS); positive regulation of T cell proliferation (IEA); positive regulation of T-helper 17 type immune response (ISS); positive regulation of T-helper 2 cell activation (ISS); protein ubiquitination (TAS); regulation of cell growth (NAS); regulation of platelet aggregation (ISS); regulation of rhodopsin mediated signaling pathway (TAS); regulation of transcription, DNA-templated (ISS); rhodopsin mediated signaling pathway (TAS); T cell receptor signaling pathway (TAS)
GO component: cytosol (TAS); immunological synapse (IEA); plasma membrane (TAS)
Domains: AGC-kinase, C-terminal; C2 domain; Diacylglycerol/phorbol-ester binding; Protein kinase C, delta/epsilon/eta/theta types; Protein kinase C, theta; Protein kinase C-like, phorbol ester/diacylglycerol-binding domain; Protein kinase domain; Protein kinase, ATP binding site; Protein kinase, C-terminal; Protein kinase-like domain; Serine/threonine-protein kinase, active site; Serine/threonine/dual specificity protein kinase, catalytic domain